EC 2.4.1.359: glucosylglycerol phosphorylase (configuration-retaining)

Other names: 2-O-alpha-D-glucosylglycerol phosphorylase (retaining)
Class: Transferases (EC 2.-.-.-) > Glycosyltransferases (EC 2.4.-.-) > Hexosyltransferases (EC 2.4.1.-)
Reaction catalysed:
- 2-O-(alpha-D-glucopyranosyl)glycerol + phosphate = alpha-D-glucose 1-phosphate + glycerol
Rhea reactions: 2-O-(alpha-D-glucopyranosyl)glycerol + phosphate = alpha-D-glucose 1-phosphate + glycerol (RHEA:56416)
Comments:
- The enzyme, characterized from the halotolerant bacterium Marinobacter adhaerens, is likely responsible for degradation of the compatible solute 2-O-alpha-D-glucopyranosyl-glycerol when the environmental salt concentration decreases. cf. EC 2.4.1.332.

Swiss-Prot proteins (1 in 1 organisms):
- Marinobacter adhaerens (strain DSM 23420 / HP15): gtfA (E4PMA5)
